RHEA:31431: beta-santalene synthase

Enzyme classification: EC 4.2.3.83, beta-santalene synthase
Equation: (2E,6E)-farnesyl diphosphate = (-)-beta-santalene + diphosphate
Left side:
- (2E,6E)-farnesyl diphosphate [2-trans,6-trans-farnesyl diphosphate(3−)]: CHEBI:175763; formula C15H25O7P2, charge -3; SMILES CC(C)=CCC/C(C)=C/CC/C(C)=C/COP(=O)([O-])OP(=O)([O-])[O-]
Right side:
- (-)-beta-santalene [(−)-β-santalene]: CHEBI:10440; formula C15H24, charge 0; SMILES C=C1[C@@H]2CC[C@@H](C2)[C@@]1(C)CCC=C(C)C
- diphosphate [diphosphate(3−)]: CHEBI:33019; formula HO7P2, charge -3; SMILES O=P([O-])([O-])OP(=O)([O-])O
Reaction SMILES (left to right): CC(C)=CCC/C(C)=C/CC/C(C)=C/COP(=O)([O-])OP(=O)([O-])[O-]>>C=C1[C@@H]2CC[C@@H](C2)[C@@]1(C)CCC=C(C)C.O=P([O-])([O-])OP(=O)([O-])O
Status: approved, chemically balanced.
Cross-references: MetaCyc RXN-12494; KEGG R10734

Enzymes curated in Swiss-Prot (3 proteins, 3 organisms):
- Santalum album (Indian sandalwood): Santalene synthase (E3W202; experimental; PMID:21454632)
- Santalum austrocaledonicum (Sandalwood): Santalene synthase (E3W203; experimental; PMID:21454632)
- Santalum spicatum (Australian sandalwood): Santalene synthase (E3W204; experimental; PMID:21454632)

Literature: PMID:21454632
